CPT2 (Homo sapiens): relations recorded in HumanCyc
The pairs below are inferred automatically from reactions and complexes. Any citations are for those, not for the pair itself.

CPT2 catalyses a step that follows the step catalysed by AANAT [PMID 44, 1528846, 3955080, 7551818, 7977144, 8214594 and 32 more]; ABHD5 [PMID 1528846]; ACAA1 [PMID 1528846]; ACAT1 [PMID 676035, 1528846, 1988962, 7711730, 11274214, 17371050 and 2 more]; ACAT2 [PMID 44, 1528846, 3955080, 7551818, 7977144, 8214594 and 30 more]; ACOT1 [PMID 1528846, 16940157]; ACOT12 [PMID 44, 1528846, 3955080, 6109001, 7551818, 7977144 and 32 more]; ACOT2 [PMID 1528846, 1988962, 7711730, 9153233, 10092594, 10578051 and 13 more]; ACOT4 [PMID 1528846, 16940157]; ACOT7 [PMID 1528846, 1988962, 9153233, 10092594, 10578051, 10817395 and 7 more]; ACOT8 [PMID 1528846]; ACOT9 [PMID 1528846, 7711730, 16940157, 20470824, 22465940, 22586271 and 2 more]; ACSBG1 [PMID 1528846]; ACSBG2 [PMID 1528846]; ACSL1 [PMID 44, 1528846, 1531127, 1988962, 3955080, 7551818 and 38 more]; AGPAT1 [PMID 44, 838734, 1528846, 3955080, 7551818, 7977144 and 30 more]; AGPAT2 [PMID 44, 1528846, 3955080, 7551818, 7977144, 8214594 and 29 more]; AGPAT3 [PMID 1528846]; AGPAT4 [PMID 44, 1528846, 3955080, 6361812, 7551818, 7977144 and 32 more]; AGPAT5 [PMID 44, 1528846, 3955080, 7551818, 7977144, 8214594 and 29 more]; ALAS1 [PMID 1528846, 1939222, 1988962, 2095458, 2263504, 7711730 and 2 more]; ALAS2 [PMID 1528846, 1939222, 1988962, 2095458, 2263504, 7711730 and 2 more]; AWAT1 [PMID 1528846]; AWAT2 [PMID 1528846]; BAAT [PMID 44, 1528846, 1988962, 3955080, 7551818, 7977144 and 43 more].
CPT2 catalyses a step that follows the step catalysed by BBOX1 [PMID 44, 1528846, 1988962, 3955080, 7551818, 7977144 and 32 more]; CERS1 [PMID 1528846, 9872981]; CERS2 [PMID 1528846, 18165233, 20110363]; CERS3 [PMID 1528846, 22038835]; CERS4 [PMID 1528846, 12912983]; CERS5 [PMID 1528846, 16100120]; CERS6 [PMID 1528846, 15823095, 25295788]; CHAT [PMID 44, 1528846, 3955080, 7551818, 7977144, 8214594 and 30 more]; CLYBL [PMID 1528846, 24334609]; COASY [PMID 44, 1528846, 3955080, 7551818, 7977144, 8214594 and 30 more]; CRAT [PMID 1528846, 1988962, 3759988, 11257506, 11274214, 12526798]; CROT [PMID 1528846, 10486279]; DGAT1 [PMID 44, 1528846, 3955080, 7551818, 7977144, 8214594 and 30 more]; DGAT2 [PMID 44, 1528846, 3955080, 7551818, 7977144, 8214594 and 30 more]; DLAT [PMID 1528846, 2198287]; ELOVL1 [PMID 1528846, 23689133]; ELOVL2 [PMID 1528846, 6361812, 8132483, 12371743, 14598172, 18175080 and 1 more]; ELOVL4 [PMID 44, 1528846, 3955080, 7551818, 7977144, 8214594 and 32 more]; ELOVL5 [PMID 1528846, 6361812, 8132483, 10970790, 14598172, 18175080 and 1 more]; ELOVL6 [PMID 1528846, 6361812, 8132483, 11567032, 14598172, 18175080 and 1 more]; ELOVL7 [PMID 1528846, 21959040]; FAR1 [PMID 1528846, 15220348]; FAR2 [PMID 1528846]; FASN [PMID 44, 1528846, 1988962, 2669958, 3955080, 7551818 and 34 more]; GCAT [PMID 1528846, 1988962, 2263504, 10712613, 11274214].
CPT2 catalyses a step that follows the step catalysed by GLYAT [PMID 657530, 931988, 1528846, 1988962, 3705620, 3707752 and 6 more]; GLYATL1 [PMID 931988, 1528846, 3705620, 7711730, 7802672]; GLYATL2 [PMID 931988, 1528846, 3705620, 7711730, 7802672]; GNPAT [PMID 44, 1528846, 3955080, 7551818, 7977144, 8214594 and 31 more]; GNPNAT1 [PMID 44, 1528846, 3955080, 7551818, 7977144, 8214594 and 29 more]; GPAM [PMID 1528846]; GPAT2 [PMID 1528846]; GPAT3 [PMID 1528846]; GPAT4 [PMID 44, 1528846, 3955080, 7551818, 7977144, 8214594 and 29 more]; HGSNAT [PMID 1528846]; HIBCH [PMID 44, 1528846, 3955080, 7551818, 7711730, 7977144 and 32 more]; HMGCR [PMID 44, 1528846, 3955080, 6833883, 7551818, 7977144 and 33 more]; HMGCS1 [PMID 44, 1358203, 1528846, 3955080, 7551818, 7913309 and 31 more]; HMGCS2 [PMID 44, 1358203, 1528846, 1988962, 3955080, 7551818 and 35 more]; KAT2A [PMID 1528846, 29211711]; LCLAT1 [PMID 1528846]; LPCAT1 [PMID 1528846]; LPCAT2 [PMID 1528846]; LPCAT3 [PMID 1528846]; LPCAT4 [PMID 1528846]; LRAT [PMID 1528846]; MBOAT1 [PMID 1528846]; MBOAT2 [PMID 1528846, 6361812, 8132483, 14598172, 18175080, 20591710]; MBOAT7 [PMID 1528846, 6361812, 8132483, 14598172, 18175080, 20591710]; MOGAT1 [PMID 44, 1528846, 3955080, 7551818, 7977144, 8214594 and 29 more].
CPT2 catalyses a step that follows the step catalysed by MOGAT2 [PMID 44, 1528846, 3955080, 7551818, 7977144, 8214594 and 29 more]; MOGAT3 [PMID 1528846]; NAA20 [PMID 1528846, 18570629]; NAA25 [PMID 1528846, 18570629]; NAGS [PMID 1528846, 1988962, 7126172, 7711730, 8898873, 11274214 and 3 more]; NAT1 [PMID 1528846]; NAT2 [PMID 1528846]; NAT8 [PMID 1528846]; NMT1 [PMID 1528846]; NMT2 [PMID 1528846]; SAT1 [PMID 44, 1528846, 3955080, 7551818, 7873553, 7977144 and 31 more]; SAT2 [PMID 44, 1528846, 3955080, 7551818, 7977144, 8214594 and 30 more]; SLC27A2 [PMID 44, 1528846, 3955080, 7551818, 7977144, 8214594 and 34 more]; SOAT1 [PMID 44, 1528846, 3955080, 7551818, 7977144, 8214594 and 33 more]; SOAT2 [PMID 44, 1528846, 3955080, 7551818, 7977144, 8214594 and 30 more]; SPTLC1 [PMID 44, 1528846, 3955080, 7551818, 7977144, 8214594 and 30 more]; SPTLC2 [PMID 44, 1528846, 3955080, 7551818, 7977144, 8214594 and 30 more]; SPTLC3 [PMID 1528846, 9363775]; SPTSSA [PMID 1528846, 9363775]; VDAC1 [PMID 1528846]; VDAC2 [PMID 1528846]; VDAC3 [PMID 1528846].
CPT2 catalyses a step that precedes the step catalysed by AACS [PMID 44, 1528846, 1988962, 3955080, 7551818, 7977144 and 33 more]; ABHD14B [PMID 1528846, 31478652]; ACAA1 [PMID 1528846, 6766863, 11330072]; ACAA2 [PMID 1528846, 7649996, 7775433, 7923814, 9469587, 9568246 and 10 more]; ACAT1 [PMID 676035, 1528846, 5725512, 17371050]; ACAT2 [PMID 44, 1528846, 1988962, 3955080, 7551818, 7977144 and 32 more]; ACLY [PMID 44, 1528846, 1988962, 2295639, 3955080, 7551818 and 33 more]; ACSBG1 [PMID 1528846]; ACSBG2 [PMID 44, 1528846, 1988962, 3955080, 7551818, 7977144 and 33 more]; ACSF3 [PMID 1528846, 21846720]; ACSL1 [PMID 44, 1528846, 1531127, 1988962, 3955080, 7551818 and 38 more]; ACSL3 [PMID 44, 1528846, 1531127, 1988962, 3955080, 7551818 and 37 more]; ACSL6 [PMID 1528846, 15655248]; ACSM1 [PMID 1528846, 3297476, 10434065, 11470804]; ACSM3 [PMID 1528846]; ACSM4 [PMID 1528846]; ACSM5 [PMID 1528846]; ACSM6 [PMID 1528846]; ACSS1 [PMID 1528846, 4326157, 11150295]; ACSS2 [PMID 44, 1528846, 1988962, 3955080, 7551818, 7977144 and 33 more]; ACSS3 [PMID 1528846]; ALDH1B1 [PMID 1528846]; ALDH3A1 [PMID 44, 1528846, 1988962, 3955080, 6884990, 7551818 and 33 more]; ALDH3B1 [PMID 44, 1528846, 1988962, 3955080, 6884990, 7551818 and 33 more]; ALDH3B2 [PMID 44, 1528846, 1988962, 3955080, 6884990, 7551818 and 33 more].
CPT2 catalyses a step that precedes the step catalysed by ALDH6A1 [PMID 1527093, 1528846, 6418146, 10947204]; AWAT1 [PMID 1528846]; AWAT2 [PMID 1528846]; BCKDHA [PMID 1429740, 1528846, 2365818, 2914958, 3718468, 9621512]; BCKDHB [PMID 1429740, 1528846, 2365818, 2699399, 2914958, 3718468 and 2 more]; CRAT [PMID 1528846, 1988962, 3759988, 11257506, 11274214, 12526798]; CROT [PMID 1528846, 10486279]; DBT [PMID 1429740, 1528846, 2365818, 2914958, 3718468, 9621512]; DHTKD1 [PMID 1528846, 23141293]; DLD [PMID 1429740, 1528846, 1542694, 2365818, 2914958, 3718468 and 3 more]; FAR1 [PMID 1528846, 15220348]; FAR2 [PMID 1528846]; GNPAT [PMID 1528846, 9536089]; HADHB [PMID 1528846, 1988962, 7639525, 7649996, 7775433, 7923814 and 12 more]; SCP2 [PMID 1528846, 10706581]; SLC27A2 [PMID 44, 1528846, 1988962, 3955080, 7551818, 7977144 and 38 more]; SLC27A4 [PMID 9, 44, 2009, 1528846, 1988962, 3955080 and 41 more]; SLC27A5 [PMID 44, 1528846, 1988962, 3955080, 7551818, 7977144 and 35 more]; SOAT1 [PMID 1528846, 9020103, 9857049]; SOAT2 [PMID 1528846, 9756920].
CPT2 controls consumption of (R)-carnitine [PMID 44, 1528846, 1988962, 3955080, 7551818, 7977144 and 31 more]; palmitoyl-CoA(4-) [PMID 1528846, 1988962].
CPT2 controls production of O-palmitoyl-L-carnitine [PMID 1528846, 1988962]; coenzyme A(4-) [PMID 44, 1528846, 1988962, 3955080, 7551818, 7977144 and 31 more].